Geranylgeranyl diphosphate biosynthesis in Mus musculus (Mouse)

Class: Isoprenoid biosynthesis

Sub-pathway: geranylgeranyl diphosphate from farnesyl diphosphate and isopentenyl diphosphate
Step 1 of 1: Geranylgeranyl pyrophosphate synthase, gene Ggps1, UniProt Q9WTN0, EC 2.5.1.-, 2.5.1.1, 2.5.1.29, 2.5.1.10
  isopentenyl diphosphate + dimethylallyl diphosphate = (2E)-geranyl diphosphate + diphosphate [RHEA:22408]
  isopentenyl diphosphate + (2E)-geranyl diphosphate = (2E,6E)-farnesyl diphosphate + diphosphate [RHEA:19361]
  isopentenyl diphosphate + (2E,6E)-farnesyl diphosphate => (2E,6E,10E)-geranylgeranyl diphosphate + diphosphate [RHEA:17653] PMID:10101267
  Cofactors: Mg(2+)
  Location: Cytoplasm. Cytoplasm, perinuclear region. Cytoplasm, myofibril, sarcomere, Z line
